LINC02656 (Homo sapiens): relations recorded in Comparative Toxicogenomics Database

LINC02656 is affected by bis(2-ethylhexyl) phthalate [PMID 31163220].